Type: protein
Organism: Homo sapiens

Targets:
[this protein] up-regulates the activity of A3/b1 integrin (complex) by binding. PMID 26350464
[this protein] up-regulates the activity of A6/b4 integrin (complex) by binding. PMID 33810567
[this protein] up-regulates the activity of CASK by binding. PMID 12241528
[this protein] up-regulates DVL1 by binding. PMID 23151663
[this protein] up-regulates DVL2 by binding. PMID 23151663
[this protein] up-regulates DVL3 by binding. PMID 23151663
[this protein] up-regulates the activity of EGFR by binding. PMID 26350464
[this protein] up-regulates the activity of FGFR1 by binding. PMID 23970415
[this protein] up-regulates the activity of FGFR2 by binding. PMID 23970415
[this protein] up-regulates the activity of FGFR3 by binding. PMID 23970415
[this protein] up-regulates the activity of FGFR4 by binding. PMID 23970415
[this protein] up-regulates the activity of PARD3 by binding. PMID 33810568
[this protein] up-regulates the activity of PRKCA by binding. PMID 12241528
[this protein] up-regulates the activity of RAC1 by binding. PMID 23290138
[this protein] up-regulates the activity of SDCBP by binding. PMID 12241528
[this protein] is a component of FN1/[this protein] (complex). PMID 23290138
[this protein] is a component of FZD7/[this protein] (complex). PMID 23290138

Regulator: SDC4
Identifier: P31431
Protein name: Syndecan-4